Reaction: cholesterol (MNXM726122) + 1,2-Diacyl-sn-glycerol (MNXM738571) = Glyceride (MNXM733610) + Cholesterol ester (MNXM740183)
Not balanced or not checked.

The same reaction in each source database:
- ModelSEED: Cholesterol + 1,2-Diacyl-sn-glycerol = Glyceride + Cholesterol ester

Names: 1,2-Diacyl-sn-glycerol:sterol O-acyltransferase; R02692; diacylglycerol--sterol O-acyltransferase
EC numbers: 2.3.1.73 (diacylglycerol--sterol O-acyltransferase)
Source identifiers: ModelSEED rxn06221
MetaNetX MNXR147759
